Pathway: L-ascorbate degradation
Organism: Shigella flexneri

Class: Cofactor degradation

Sub-pathway: D-xylulose 5-phosphate from L-ascorbate
Step 1 of 4: Probable L-ascorbate-6-phosphate lactonase UlaG, gene ulaG (SF4347), UniProt Q83IJ0, EC 3.1.1.-
  L-ascorbate 6-phosphate + H2O = 3-dehydro-L-gulonate 6-phosphate [RHEA:28803]
  Cofactors: a divalent metal cation
  Location: Cytoplasm
  Function: Probably catalyzes the hydrolysis of L-ascorbate-6-P into 3-keto-L-gulonate-6-P. Is essential for L-ascorbate utilization under anaerobic conditions.
  Evidence for the pathway: by sequence model
Step 2 of 4: 3-keto-L-gulonate-6-phosphate decarboxylase UlaD, gene ulaD (SF4351), UniProt Q83P27, EC 4.1.1.85
  3-dehydro-L-gulonate 6-phosphate + H(+) = L-xylulose 5-phosphate + CO2 [RHEA:14353]
  Cofactors: Mg(2+)
  Evidence for the pathway: by sequence model
Step 3 of 4: L-ribulose-5-phosphate 3-epimerase UlaE, gene ulaE (SF4352), UniProt Q83II8, EC 5.1.3.22
  L-ribulose 5-phosphate = L-xylulose 5-phosphate [RHEA:18497]
  Function: Catalyzes the isomerization of L-xylulose-5-phosphate to L-ribulose-5-phosphate. Is involved in the anaerobic L-ascorbate utilization.
  Evidence for the pathway: by sequence model
Step 4 of 4: L-ribulose-5-phosphate 4-epimerase UlaF, gene ulaF (SF4353), UniProt Q83P26, EC 5.1.3.4
  L-ribulose 5-phosphate = D-xylulose 5-phosphate [RHEA:22368]
  Cofactors: Zn(2+)
  Evidence for the pathway: by sequence model
